MNXR201024: reaction in the MetaNetX namespace

Reaction: AH2 (MNXM1105763) + trichloroethene (MNXM1198) = (Z)-1,2-dichloroethene (MNXM3235) + A (MNXM35) + chloride (MNXM735978)
Not balanced or not checked.

The same reaction in each source database:
- Rhea 67992: trichloroethene + AH2 = (Z)-1,2-dichloroethene + chloride + A + H(+)
